Nudt1 (MGI:MGI:109280)
GO-CAM causal activity model. Organism: Mus musculus.

Annotated activities:
- Nudt1 has 8-oxo-7,8-dihydroguanosine triphosphate pyrophosphatase activity [direct assay: PMID 7592783]